KCNA4 (potassium voltage-gated channel subfamily A member 4)
Homo sapiens, PhosphoSitePlus regulatory sites

Protein type: Channel, potassium; Membrane protein, integral; Membrane protein, multi-pass
UniProt: P22459

Modified sites with a known effect (1):
- T601 phosphorylation: LKKFRSStSSSLGDK | function: protein degradation | note: phosphorylation of site induces endocytosis of the Kv1.4 channel. | PMID 15955806
